Organism: Arabidopsis thaliana

Ligands in cell-cell communication lists:
CHAL: listed by PlantPhoneDB; from STRING
CLL1: listed by PlantPhoneDB; from STRING
CLL2: listed by PlantPhoneDB; from STRING
EPF1 (Protein EPIDERMAL PATTERNING FACTOR 1): listed by PlantPhoneDB; from STRING
EPF2 (Protein EPIDERMAL PATTERNING FACTOR 2): listed by PlantPhoneDB; from STRING; from BIOGRID
SDD1: listed by PlantPhoneDB; from STRING
STOMAGEN: listed by PlantPhoneDB; from STRING

Receptor: TMM
Protein name: Protein TOO MANY MOUTHS